IGHM-VPREB1-IGLL1 complex
Homo sapiens, CORUM

Functions: B cell differentiation
Purification: coimmunoprecipitation
Reference: PMID 11564802

Subunits (3):
- IGHM (immunoglobulin heavy constant mu): Immunoglobulin heavy constant mu
- IGLL1 (immunoglobulin lambda like polypeptide 1): Immunoglobulin lambda-like polypeptide 1
- VPREB1 (V-set pre-B cell surrogate light chain 1): Immunoglobulin iota chain
